Relations of Homo sapiens HSD17B7 in HumanCyc, through Pathway Commons
These relations were computed from reaction records, so a cited paper may support only one of the underlying steps.

HSD17B7 controls consumption of 4alpha-methyl-5alpha-cholest-7-en-3beta-ol.
HSD17B7 controls production of 4alpha-methyllathosterone.